Itraconazole and arsenic trioxide inhibit hedgehog pathway activation and tumor growth associated with acquired resistance to smoothened antagonists
Itraconazole and arsenic trioxide inhibit hedgehog pathway activation and tumor growth associated with acquired resistance to smoothened antagonists. James Kim, et al. Cancer Cell. ;23(1):23-34. PMC3548977, F1

Binding of a Hh ligand to Patched (PTCH) de-represses SMO, causing activation and translocation to the nucleus of GLI2, which initiates the transcription of target genes including PTCH and GLI1. Cyclopamine, its derivative, IPI-926, and its mimics GDC-0449 and NVP-LDE225 all bind competitively to a site within the transmembrane portion of SMO; the SMO missense mutations indicated by yellow asterisks decrease binding and confer resistance to these drugs. Itraconazole inhibits SMO by a distinct mechanism and ATO inhibits the pathway at the level of GLI.

Possible Homo sapiens genes, matched automatically to the figure's text: SMO, GLI2, GLI1, HHIP, BCL2, MYC, IGF2
